two-component system, chemotaxis family, response regulator Rcp1
KEGG ortholog K11355
Symbol: rcp1

[Pathways]
- Two-component system (map02020)

[Functional classification]
- KEGG modules > Functional set > Environmental information processing > Two-component regulatory system > M00510  Cph1-Rcp1 (light response) two-component regulatory system
- Two-component system > CheA family > Cph1-Rcp1

[Genes in model organisms]
- Synechocystis sp. PCC 6803: slr0474

[Cross-references]
- COG:
- GO:

[References]
- Psakis G et al. Signaling kinetics of cyanobacterial phytochrome Cph1, a light regulated histidine kinase. Biochemistry 50:6178-88 (2011) doi:10.1021/bi200612d
- Yeh KC et al. A cyanobacterial phytochrome two-component light sensory system. Science 277:1505-8 (1997) PMID:9278513
